Architecture of a signaling network that accounts for the relation between the effects of insulin, ATIC, and ATP level
The Last Enzyme of the De Novo Purine Synthesis Pathway 5-aminoimidazole-4-carboxamide Ribonucleotide Formyltransferase/IMP Cyclohydrolase (ATIC) Plays a Central Role in Insulin Signaling and the Golgi/Endosomes Protein Network . Martial Boutchueng-Djidjou, et al. Mol Cell Proteomics. 2015 Apr;14(4):1079-1092. PMC4390253, Fig. 7

Architecture of a signaling network that accounts for the relation between the effects of insulin, ATIC, and ATP level. Insulin inputs in a double incoherent mode: IR autophosphorylation plus PTPLAD1 recruitment at the cell surface (1) are converted into robust oscillations in output through the overlay of two positive feedback systems with delay driven by the metabolic enzyme ATIC (2). A local interacting loop counteracting the action of PTPLAD1 (3). Adenylates production. Variations in ATIC levels or in adenylates synthesis or a decline in ATP levels independent of de novo purine biosynthesis increase the AMPK activity and IR endocytosis.

Candidate Homo sapiens genes, from OCR of the figure and alias matching: PRKAA1, ATIC, PRKAG3, WDTC1, BRAP, PRKAG1, PRKAG2, PRKAA2, PRKAB1, PRKAB2
